Automatic matches of the figure's words to Homo sapiens gene names (unchecked): TNF, IL1B, NLRP3, CASP1

Caption: A working model of how HCV-mediated inflammation is propagated by HCV core protein in macrophages. Macrophages priming by TNF and/or viral PAMPs such as viral RNA leads to signal-one induction via NFκB mediated signaling. Macrophage engulfment of HCV leads to core accumulation in the cytoplasm, which stimulates the activation of the NLRP3 inflammasome. Core triggered NLRP3 activation is induced by HCV-core-mediated calcium mobilization through phospholipase C-dependent pathways.
Paper: Modulation of calcium signaling pathway by hepatitis C virus core protein stimulates NLRP3 inflammasome activation. Amina A. Negash, et al. PLoS Pathog. 2019 Feb;15(2):e1007593. PMC6392285, F8
Pathway figure: Calcium signaling pathway by hepatitis C virus core protein stimulates NLRP3 inflammasome activation
